Relations of Homo sapiens MPI in Comparative Toxicogenomics Database, through Pathway Commons
Pathway Commons computed the links between genes from records about chemicals. Many just mean that two genes share a chemical or a treatment in the cited papers.

MPI has its expression controlled by NOG [PMID 27188386].
MPI has its state changed by AQP7 [PMID 11972053, 32406909]; AQP9 [PMID 11972053, 19341753, 32406909]; AS3MT [PMID 28537708, 32406909]; CTSL [PMID 23968587, 32406909]; GSTO1 [PMID 16930657, 32406909]; PNP [PMID 12928150, 19248796, 32406909]; SLCO1B1 [PMID 16479312, 32406909].
MPI is affected by (-)-epigallocatechin 3-gallate [PMID 22079256]; 3-methylcholanthrene [PMID 20348232]; Arsenic [PMID 21291286]; Bisphenol B [PMID 34186270]; Copper [PMID 20971185]; Lactic Acid [PMID 30851411]; acrylamide [PMID 32763439]; amiodarone [PMID 19774075]; aristolochic acid A [PMID 33212167]; arsenite(3-) [PMID 32406909]; benzo[a]pyrene [PMID 32717239]; bisphenol A [PMID 25181051, 25270620, 29275510, 33376534, 37567409]; cisplatin [PMID 27392435]; cyclosporin A [PMID 25562108, 27989131]; dicrotophos [PMID 28302478]; dorsomorphin [PMID 27188386]; ethyl methanesulfonate [PMID 23649840]; formaldehyde [PMID 23649840]; ivermectin [PMID 32959892]; methyl methanesulfonate [PMID 23649840]; methylmercury chloride [PMID 28001369]; ozone [PMID 35430440]; p-chloromercuribenzoic acid [PMID 26272509, 27188386]; paracetamol [PMID 29067470]; phenylmercury acetate [PMID 26272509, 27188386].
MPI is affected by potassium chromate [PMID 22079256]; sunitinib [PMID 31533062]; temozolomide [PMID 31758290]; thimerosal [PMID 27188386]; urethane [PMID 28818685].
MPI is in a complex with AHR; G3BP1.